MNXR182257: sucrose-UDP glucosyltransferase

Reaction: GDP (MNXM1103285) + sucrose (MNXM1104180) + H(+) (MNXM1) = beta-D-fructopyranose (MNXM43814) + GDP-alpha-D-glucose (MNXM731345)
Mass and charge balanced.
EC numbers: 2.4.1.13 (sucrose synthase)

The same reaction in each source database:
- ModelSEED rxn37270 (sucrose-UDP glucosyltransferase; NDP-glucose:D-fructose 2-alpha-D-glucosyltransferase; RXN-6222.c.metaexp.CPD-10726_GDP_GDP-D-GLUCOSE; UDPglucose-fructose glucosyltransferase; sucrose synthase; sucrose synthetase; sucrose-uridine diphosphate glucosyltransferase; uridine diphosphoglucose-fructose glucosyltransferase): GDP-glucose + beta-D-fructopyranose = GDP + Sucrose
